Malaria infection disrupts nitric oxide metabolism

Organism: Plasmodium falciparum 3D7
Source: Malaria Parasite Metabolic Pathways (MPMP)

Proteins in the map:
- U1: PF3D7_0812700 (U1 small nuclear ribonucleoprotein c, putative)

Category: Morphology and Pathology > Pathology
